Pathway figure: The metabolic pathway of homocysteine
Paper: Genetic Polymorphisms in Homocysteine Metabolism and Response to Folate Intake: A Comprehensive Strategy to Elucidate Useful Genetic Information. Koichi Miyaki. J Epidemiol. 2010;20(4):266-270. PMC3900785, Figure 1
Text mining of the figure suggests these Homo sapiens genes: HLA-DRB1, MTHFR, CBS

Caption: The metabolic pathway of homocysteine. (Adapted from Fowler B Disorders of homocysteine metabolism. J Inherit Metab Dis 1997).
